4-(methylamino)-1-(pyridin-3-yl)butan-1-one:c-type cytochrome oxidoreductase (methylamine releasing)
KEGG reaction R10103

Equation
Pseudooxynicotine + H2O + 2 Ferricytochrome c <=> 4-Oxo-1-(3-pyridyl)-1-butanone + Methylamine + 2 Ferrocytochrome c + 2 H+

Compounds
* H2O (C00001, H2O)
* H+ (C00080, H)
* Ferricytochrome c (C00125, C42H44FeN8O8S2R4)
* Ferrocytochrome c (C00126, C42H44FeN8O8S2R4)
* Methylamine (C00218, CH5N)
* 4-Oxo-1-(3-pyridyl)-1-butanone (C19567, C9H9NO2)
* Pseudooxynicotine (C20361, C10H14N2O)

Substrate-product pairs
* 4-Oxo-1-(3-pyridyl)-1-butanone / Pseudooxynicotine (RC00225)
* Methylamine / Pseudooxynicotine (RC00807)

Pathways
* Nicotinate and nicotinamide metabolism (map00760)
* Metabolic pathways (map01100)
* Microbial metabolism in diverse environments (map01120)

Modules
* Nicotine degradation, pyrrolidine pathway, nicotine => succinate semialdehyde (M00811)

Enzymes
* 1.4.3.25 L-arginine oxidase (EC 1.4.2.3)

Orthologs
* pseudooxynicotine dehydrogenase (pao, K20158)

Cross-references
* RHEA: 75354
